Reaction: a reduced two electron carrier (MNXM36) + 3-oxocholest-4,24-dien-26-oyl-CoA (MNXM740475) = (25S)-3-oxocholest-4-en-26-oyl-CoA (MNXM737007) + Acceptor (MNXM8975)
Not balanced or not checked.
Compounds:
- a reduced two electron carrier (MNXM36; metacycM:Donor-H2), H4*, charge 0, SMILES [H][*]([H])([H])[H]
- 3-oxocholest-4,24-dien-26-oyl-CoA (MNXM740475; metacycM:CPD-13692), C48H70N7O18P3S, charge -4, SMILES C/C(=C\CC[C@@H](C)[C@H]1CC[C@H]2[C@@H]3CCC4=CC(=O)CC[C@]4(C)[C@H]3CC[C@]12C)C(=O)SCCNC(=O)CCNC(=O)[C@H](O)C(C)(C)COP(=O)([O-])OP(=O)([O-])OC[C@H]1O[C@@H](N2C=NC3=C2N=CN=C3N)[C@H](O)[C@@H]1OP(=O)([O-])[O-]
- (25S)-3-oxocholest-4-en-26-oyl-CoA (MNXM737007; chebi:83819), C48H72N7O18P3S, charge -4, SMILES C[C@H](CCC[C@H](C)C(=O)SCCNC(=O)CCNC(=O)[C@H](O)C(C)(C)COP(=O)([O-])OP(=O)([O-])OC[C@H]1O[C@@H](N2C=NC3=C2N=CN=C3N)[C@H](O)[C@@H]1OP(=O)([O-])[O-])[C@H]1CC[C@H]2[C@@H]3CCC4=CC(=O)CC[C@]4(C)[C@H]3CC[C@]12C
- Acceptor (MNXM8975; keggC:C00028)

The same reaction in each source database:
- MetaCyc: (25S)-3-oxocholest-4-en-26-oyl-CoA + an oxidized electron carrier => 3-oxocholest-4,24-dien-26-oyl-CoA + a reduced two electron carrier
- ModelSEED: Acceptor + 3-oxocholest-4-en-26-oyl-CoA = 3-oxocholest-4,24-dien-26-oyl-CoA + Donor-H2

Names: cholest-4-en-3,27-dione-26-CoA dehydrogenase; RXN-12703.c
EC numbers: 1.3.99; 1.3.99.-
Source identifiers: MetaCyc RXN-12703, ModelSEED rxn23119
MetaNetX MNXR117705
